Relations of Homo sapiens IFNA21 in Comparative Toxicogenomics Database, through Pathway Commons

IFNA21 is affected by Glyphosate [PMID 31295307]; aflatoxin B1 [PMID 27153756]; amphotericin B [PMID 28534445]; cadmium atom [PMID 35301059]; lead(0) [PMID 19921347]; valproic acid [PMID 29154799].